Candidate Homo sapiens genes, from OCR of the figure and alias matching: TGFB1, IL1A, IL1B, SERPINE2, PLG, PLAU, EGFR, PLAUR, PDGFRB

Caption: The complex role of the PLAU-PLAUR pathway in the airways. PLAUR is a complex, multi-domain (D1, 2, 3) molecule and exists as a membrane bound GPI linked protein and in multiple soluble forms. The interaction between PLAU-PLAUR is critical for the conversion of plasminogen to plasmin and is regulated by a series of proteins including; PAI-1, PAI-2 and SERPINE2 which have previously been implicated in COPD pathogenesis [,]. Plasmin has many downstream proteolytic effects including those common to remodelling of the airways e.g. MMP activation. In addition PLAUR interacts with several membrane receptors leading to the activation of signalling cascades resulting in alterations in; proliferation, migration, adhesion, endocytosis and cytoskeletal changes. PLAUR also exists in multiple soluble forms (sPLAUR) generated by splicing and/or proteolytic cleavage implicated in chemotaxis and interactions with the extracellular matrix [,,].
Paper: PLAUR polymorphisms and lung function in UK smokers. Ceri E Stewart, et al. BMC Med Genet. 2009;10:112-112. PMC2784766, F3
Pathway figure: Complex role of the PLAU-PLAUR pathway in the airways
